Decrease, Fecundity leads to Decrease, Reproduction
Key event relationship 2621, AOP-Wiki
Upstream event: Decrease, Fecundity
Downstream event: Decrease, Reproduction

Part of:
- Ionizing radiation leads to reduced reproduction in Eisenia fetida via reduced spermatogenesis and cocoon hatchability (AOP 444)